Candidate Homo sapiens genes, from OCR of the figure and alias matching: BSG, B3GNT2, NLRP3, STS, PYCARD, APP, SUCLA2, AKT1, AKT2, AKT3, NFKB1, ATP8A2, P2RX7, IL1B

Caption: Double function of the ACPA-CD147 axis in NLRP3 inflammasome signaling in RA macrophages. Anti-citrullinated peptide/protein antibodies (ACPAs) from rheumatoid arthritis (RA) patients bind to the CD147-integrinβ1 complex on macrophages, which initiates two signals through its signaling pathways. In one pathway, the ACPA-CD147 axis primes the inflammasome signal through the PI3K-Akt pathway and results in high NLRP3 transcription. In the other pathway, the axis activates the inflammasome signal through the ATP-K+ efflux pathway and produces activated caspase-1 and IL-1β. Blocking the key molecule CD147 may stop these two signals to suppress the inflammasome
Paper: ACPA-CD147 axis in the NLRP3 inflammasome of RA macrophages. Kui Zhang, et al. Cell Mol Immunol. 2022 Aug;19(8):957-959. PMC9338245, F1
Pathway figure: ACPA-CD147 axis in the NLRP3 inflammasome of RA macrophages
